Organism: Candida maltosa (Yeast)

Sub-pathway: UMP from orotate
Step 2 of 2: Orotidine 5'-phosphate decarboxylase, gene URA3, UniProt P32430, EC 4.1.1.23
  orotidine 5'-phosphate + H(+) = UMP + CO2 [RHEA:11596]

Pathway: UMP biosynthesis via de novo pathway (pyrimidine metabolism) in Candida maltosa (Yeast).
